EC 1.1.1.2: alcohol dehydrogenase (NADP+) (BRENDA) (part 1 of 10)
Synonyms: 2° Adh, 3-DG-reducing enzyme, A3L14_07690, AAur_2040, ADH, ADH-1, ADH-2, ADH-I, ADH-II, ADH2, Adh319, ADH4, Adh6, AdhA, AdhB, AdhD, AKR1A1, AKR1A4, alcohol dehydrogenase C, alcohol dehydrogenase D, alcohol dehydrogenase [NADP(+)], Alcohol dehydrogenase [NADP+], aldehyde reductase, aldehyde reductase (NADPH2), aldehyde/ketone reductase, aldo-keto reductase, Aldo-keto reductase family 1 member A1, aldose reductase, ALDR, alipathic aldehyde reductase, ALR, ALR 1, ALR1, BdhA, bovine brain aldehyde reductase, CbADH, D-glucuronate reductase, daunorubicin reductase, DRD, EhADH1, FeADH, Gre2p, hexogenate dehydrogenase, high-Km aldehyde reductase, HvADH2, iron-containing alcohol dehydrogenase, KpADH, L-hexonate dehydrogenase, LB-RADH, LBADH, liver alcohol dehydrogenase, low-Km aldehyde reductase, mevaldate reductase, Mpd1, NADP(H)-dependent alcohol dehydrogenase, NADP+-dependent alcohol dehydrogenase, NADP-alcohol dehydrogenase, NADP-aldehyde reductase, NADP-dependent aldehyde reductase, NADP-linked aryl alcohol dehydrogenase, NADPH-aldehyde reductase, NADPH-cytochrome c reductase, NADPH-dependent ADH, NADPH-dependent aldehyde reductase, NADPH-dependent FALDR, NADPH-dependent fatty aldehyde reductase, NADPH-linked aldehyde reductase, nonspecific succinic semialdehyde reductase, Octopine dehydrogenase, putative iron alcohol dehydrogenase, PyAeADHII, rabbit kidney aldehyde-ketone reductase, RADH, ScADHVI, short-chain ADH, short-chain alcohol dehydrogenase, short-chain dehydrogenase/reductase, TBADH, TbADH1, Teth39_1597, Teth514_0564, TPN-L-hexonate dehydrogenase, TPNH-linked aldehyde reductase, TPNH-specific aldehyde reductase, triphosphopyridine nucleotide-linked aldehyde reductase, TsAdh319, Y63 protein, yeast alcohol dehydrogenase, YqhD
BRENDA pathways: CDP-diacylglycerol biosynthesis; CO2 fixation in Crenarchaeota; androgen and estrogen metabolism; ascorbate metabolism; chorismate metabolism; degradation of sugar acids; ethanol fermentation; glutamate and glutamine metabolism; leucine metabolism; lipid metabolism; phenylpropanoid biosynthesis; propanol degradation; tryptophan metabolism; valine metabolism
KEGG pathways: Ascorbate and aldarate metabolism; Biosynthesis of secondary metabolites; Butanoate metabolism; Fatty acid degradation; Fructose and mannose metabolism; Galactose metabolism; Glycerolipid metabolism; Glycerophospholipid metabolism; Glycolysis / Gluconeogenesis; Microbial metabolism in diverse environments; Pentose and glucuronate interconversions; Phenylpropanoid biosynthesis; Propanoate metabolism; Pyrimidine metabolism; Pyruvate metabolism; Retinol metabolism; Steroid hormone biosynthesis; Tryptophan metabolism; Vitamin B6 metabolism
MetaCyc pathways: (S)-propane-1,2-diol degradation; 11-oxyandrogens biosynthesis; 3-hydroxypropanoate cycle; 3-hydroxypropanoate/4-hydroxybutanate cycle; 3-methylbutanol biosynthesis (engineered); 4-amino-2-methyl-5-diphosphomethylpyrimidine biosynthesis II; 4-aminobutanoate degradation IV; 4-aminobutanoate degradation V; C20,20 CDP-archaeol biosynthesis; C25,25 CDP-archaeol biosynthesis; CDP-diacylglycerol biosynthesis I; CDP-diacylglycerol biosynthesis II; CDP-diacylglycerol biosynthesis III; D-galactose degradation IV; D-galacturonate degradation IV; D-xylose degradation II; D-xylose degradation to ethylene glycol (engineered); L-arabinose degradation II; L-isoleucine degradation II; L-leucine degradation III; L-tryptophan degradation V (side chain pathway); L-tryptophan degradation X (mammalian, via tryptamine); L-valine degradation II; acetaldehyde biosynthesis I; acetone degradation I (to methylglyoxal); acetone degradation II (to acetoacetate); acetone degradation III (to propane-1,2-diol); acetylene degradation (anaerobic); androgen biosynthesis; backdoor pathway of androgen biosynthesis; beta-alanine degradation III; butanol and isobutanol biosynthesis (engineered); capsiconiate biosynthesis; crotonyl-CoA/ethylmalonyl-CoA/hydroxybutyryl-CoA cycle (engineered); cytidine-5'-diphosphate-glycerol biosynthesis; detoxification of reactive carbonyls in chloroplasts; erythritol biosynthesis I; erythritol biosynthesis II; ethanol degradation I; ethanol degradation II; ethanolamine utilization; glucosylglycerol biosynthesis; glyoxylate assimilation; heterolactic fermentation; isopropanol biosynthesis (engineered); methylglyoxal degradation III; methylglyoxal degradation IV; methylglyoxal degradation V; mixed acid fermentation; phenylethanol biosynthesis; phenylpropanoid biosynthesis; propane degradation I; propane degradation II; pyridoxal 5'-phosphate salvage I; pyridoxal 5'-phosphate salvage II (plants); pyruvate fermentation to butanol I; pyruvate fermentation to butanol II (engineered); pyruvate fermentation to ethanol I; pyruvate fermentation to ethanol II; pyruvate fermentation to ethanol III; pyruvate fermentation to hexanol (engineered); pyruvate fermentation to isobutanol (engineered); retinol biosynthesis; salicin biosynthesis; salicortin biosynthesis; succinate fermentation to butanoate; superpathway of fermentation (Chlamydomonas reinhardtii); testosterone and androsterone degradation to androstendione (aerobic); the visual cycle I (vertebrates); toluene degradation to benzoate; traumatin and (Z)-3-hexen-1-yl acetate biosynthesis; uracil degradation III

Bhatnagar, A.; Das, B.; Liu, S.Q.; Srivastava, S.K. Human liver aldehyde reductase: pH dependence of steady-state kinetic parameters (1991), Arch. Biochem. Biophys., 287, 329-336.
Organisms: Homo sapiens
Protein: human
Natural substrates and products: D-glucuronate + NADPH <=> L-gulonate + NADP+; D-glyceraldehyde + NADPH + H+ <=> glycerol + NADP+; L-glyceraldehyde + NADPH <=> glycerol + NADP+; succinic semialdehyde + NADPH + H+ <=> 4-hydroxybutyrate + NADP+
Substrates and products: D-glucuronate + NADPH -> L-gulonate + NADP+; daunorubicin + NADPH -> ? + NADP+; mevaldate + NADPH -> ? + NADP+
Cofactors: 3-acetylpyridine adenine dinucleotide phosphate
Inhibitors (-): ATP-ribose (competitive inhibition); diethyldicarbonate (kidney aldehyde reductase); NADP+ (competitive inhibition)
Source tissue: liver
Subunits: monomer
pH optimum: 8.5
Application: medicine (daunorubicin, a cancer chemotherapeutic agent can be reduced by aldehyde reductase)

Shinoda, M.; Mori, S.; Shintani, S.; Ishikura, S.; Hara, A. Inhibition of human aldehyde reductase by drugs for testing the function of liver and kidney (1999), Biol. Pharm. Bull., 22, 741-744.
Organisms: Homo sapiens, Sus scrofa
Protein: human [Homo sapiens]
Natural substrates and products: D-glucuronate + NADPH <=> L-gulonate + NADP+ [Homo sapiens, Sus scrofa]
Substrates and products: 3-deoxyglucosone + NADPH <=> ? + NADP+ [Homo sapiens]; iodohexadecanal + NADPH <=> iodohexadecanol + NADP+ [Homo sapiens]; methylglyoxal + NADPH <=> ? + NADP+ [Homo sapiens, Sus scrofa]
Inhibitors (-): 2,3-dimethylsuccinic acid [Homo sapiens, Sus scrofa]; Amaranth [Homo sapiens]; arachidonic acid [Homo sapiens]; Diphenic acid [Homo sapiens]; Ethacrynic acid [Homo sapiens]; haematin [Homo sapiens]; indigo carmine [Homo sapiens]; Indocyanine green [Homo sapiens]; phenolsulfophthalein [Homo sapiens]; Rose bengal [Homo sapiens]; sodium valproate [Homo sapiens]; Sulfobromophthalein [Homo sapiens]
Source tissue: kidney [Homo sapiens, Sus scrofa]; liver [Homo sapiens, Sus scrofa]
Application: medicine [Sus scrofa]; medicine (drugs for testing function of liver and kidney) [Homo sapiens]

Tabakoff, B.; Erwin, G. Purification and characterization of a reduced nicotinamide adenine dinucleotide phosphate-linked aldehyde reductase from brain (1970), J. Biol. Chem., 245, 3263-3268.
Organisms: Bos taurus, Oryctolagus cuniculus, Rattus norvegicus
Protein: bovine [Bos taurus]; rabbit [Oryctolagus cuniculus]; rat [Rattus norvegicus]
Reaction and mechanism: a primary alcohol + NADP+ = an aldehyde + NADPH + H+ (a zinc protein. Some members of this group oxidize only primary alcohols, others act also on secondary alcohols. May be identical with EC 1.1.1.19 (L-glucuronate reductase), EC 1.1.1.33 [mevaldate reductase (NADPH2)] and EC 1.1.1.55 [lactaldehyde reductase (NADPH2)]. A-specific with respect to NADH2) [Bos taurus]
Substrates and products: benzaldehyde + NADPH <=> benzyl alcohol + NADP+ [Rattus norvegicus, Bos taurus]; D-lactaldehyde + NADPH + H+ <=> propane-1,2-diol + NADP+ [Bos taurus]; hydroxypyruvate + ? <=> ? [Bos taurus]; iodoacetaldehyde + NADPH <=> iodoethan-2-ol + NADP+ [Bos taurus]; m-chlorobenzaldehyde + NADPH + H+ <=> m-chlorobenzyl alcohol + NADP+ [Bos taurus]; m-methoxybenzaldehyde + NADPH + H+ <=> m-methoxybenzyl alcohol + NADP+ [Bos taurus]; short chain aliphathic aldehydes such as actealdehyde or propionaldehyde are no substrates, benzyl-substituted ketones such as pyruvic acid are not reduced [Bos taurus]; p-carboxybenzaldehyde + NADPH <=> p-carboxybenzyl alcohol + NADP+ [Rattus norvegicus, Bos taurus]; p-cyanobenzaldehyde + NADPH <=> p-cyanobenzyl alcohol + NADP+ [Bos taurus]; p-hydroxyphenylacetaldehyde + NADPH + H+ <=> p-hydroxyphenylethanol + NADP+ [Rattus norvegicus, Bos taurus]; p-hydroxyphenylglycolaldehyde + NADPH <=> 4-hydroxyphenylethylalcohol + NADP+ [Rattus norvegicus, Bos taurus]; p-methoxybenzaldehyde + NADPH + H+ <=> p-methoxybenzyl alcohol + NADP+ [Bos taurus]; p-nitrobenzaldehyde + NADPH <=> p-nitrobenzylalcohol + NADP+ [Rattus norvegicus, Oryctolagus cuniculus]; p-nitrobenzaldehyde + NADPH <=> p-nitrobenzylalcohol + NADP+ (cofactor NADPH) [Bos taurus]; p-tolualdehyde + NADPH -> toluol + NADP+ [Bos taurus]; phenylacetaldehyde + NADPH + H+ <=> phenylethanol + NADP+ [Bos taurus]; phenylethylamine + ? <=> ? [Bos taurus]
Cofactors: NADPH [Bos taurus]
Inhibitors (-): Amytal [Bos taurus]; chlorpromazine [Bos taurus, Rattus norvegicus]; chlorpromazine-HCl [Bos taurus]; Phenobarbital [Bos taurus, Rattus norvegicus]; sodium amobarbital [Bos taurus]; sodium phenobarbital [Bos taurus]
KM: 0.001 mM for NADPH [Bos taurus]; 0.004 mM for p-Carboxybenzaldehyde [Bos taurus]; 0.005 mM for p-cyanobenzaldehyde [Bos taurus]; 0.006 mM for p-nitrobenzaldehyde [Bos taurus]; 0.007 mM for m-chlorobenzaldehyde [Bos taurus]; 0.016 mM for p-hydroxyphenylglycolaldehyde [Bos taurus]; 0.017 mM for benzaldehyde [Bos taurus]; 0.02 mM for p-tolualdehyde [Bos taurus]; 0.027 mM for m-methoxybenzaldehyde [Bos taurus]; 0.057 mM for p-hydroxyphenylacetaldehyde [Bos taurus]; 0.141 mM for p-Methoxybenzaldehyde [Bos taurus]
Specific activity: 0.3786 µmol/min/mg [Bos taurus]
Source tissue: brain [Rattus norvegicus, Oryctolagus cuniculus]; brain (midbrain, hypothalamus and pons) [Bos taurus]; intestinal mucosa [Rattus norvegicus]; kidney [Rattus norvegicus, Bos taurus]; kidney (cortex) [Oryctolagus cuniculus]
pH optimum: 6.7-6.8 (aldehyde reductase with p-nitrobenzaldehyde and NADPH) [Bos taurus]
Storage: 0-2°C, enzyme activity retained for up to 3 months if frozen immediately after preparation, stable for several days, freezing and thawing is quite detrimental to retention of enzyme activity [Bos taurus]
Names used: NADPH-linked aldehyde reductase [Bos taurus]

Bosron, W.F.; Prairie, R.L. Triphosphopyridine nucleotide-linked aldehyde reductase I. Purification and properties of the enzyme from pig kidney cortex (1972), J. Biol. Chem., 217, 4480-4485.
Organisms: Bos taurus, Oryctolagus cuniculus, Rattus norvegicus, Sus scrofa
Protein: bovine [Bos taurus]; rabbit [Oryctolagus cuniculus]; rat [Rattus norvegicus]; pig [Sus scrofa]
Natural substrates and products: alpha-diketone + NADPH -> ? + NADP+ [Sus scrofa]; D-glucuronate + NADPH <=> L-gulonate + NADP+ [Rattus norvegicus, Sus scrofa, Bos taurus, Oryctolagus cuniculus]; D-glyceraldehyde + NADPH + H+ <=> glycerol + NADP+ [Rattus norvegicus, Sus scrofa, Oryctolagus cuniculus]; L-gulonic acid + NADP+ <=> D-glucuronic acid + NADPH [Rattus norvegicus, Sus scrofa, Bos taurus, Oryctolagus cuniculus]
Substrates and products: (+)-camphorquinone + NADPH -> ? + NADP+ [Sus scrofa]; (-)-camphorquinone + NADPH -> ? + NADP+ (relative activity 2%) [Sus scrofa]; 2,3-pentanedione + NADPH + H+ -> ? + NADP+ [Sus scrofa]; 3-cyanobenzaldehyde + NADPH -> 3-cyanobenzyl alcohol + NADP+ [Sus scrofa]; 3-pyridinecarboxaldehyde + NADPH <=> 3-pyridinemethanol + NADP+ [Rattus norvegicus, Sus scrofa, Oryctolagus cuniculus]; 3-pyridinecarboxaldehyde + NADPH -> 3-pyridinemethanol + NADP+ [Bos taurus]; 3-pyridinemethanol + NADP+ <=> 3-pyridinecarboxaldehyde + NADPH [Sus scrofa]; 4-methylbenzyl alcohol + NADP+ <=> 4-methylbenzaldehyde + NADPH + H+ [Sus scrofa]; 4-nitroacetophenone + NADPH -> 1-(4-nitrophenyl)ethanol + NADP+ [Sus scrofa]; 4-pyridinecarboxaldehyde + NADPH <=> 4-pyridinemethanol + NADP+ [Rattus norvegicus, Sus scrofa, Oryctolagus cuniculus]; acetaldehyde + NADPH + H+ -> ethanol + NADP+ [Rattus norvegicus, Sus scrofa]; adonitol + NADP+ <=> ? + NADPH [Sus scrofa]; allactose + NADPH -> ? + NADP+ [Sus scrofa]; anisaldehyde + NADPH + H+ <=> anisyl alcohol + NADP+ [Sus scrofa]; anisyl alcohol + NADP+ <=> anisaldehyde + NADPH [Sus scrofa]; benzaldehyde + NADPH <=> benzyl alcohol + NADP+ [Rattus norvegicus, Bos taurus]; benzaldehyde + NADPH <=> benzyl alcohol + NADP+ (relative activity 4%) [Sus scrofa]; benzyl alcohol + NADP+ <=> benzaldehyde + NADPH [Sus scrofa]; cyclohexanone + NADPH -> cyclohexanol + NADP+ [Sus scrofa, Bos taurus]; D-arabinose + NADPH <=> ? + NADP+ [Sus scrofa]; D-arabitol + NADP+ <=> ? + NADPH [Sus scrofa]; D-erythrose + NADPH -> ? + NADP+ [Sus scrofa]; D-fructose + NADPH -> ? + NADP+ [Sus scrofa]; D-galactose + NADPH -> ? + NADP+ [Sus scrofa]; D-glucose + NADPH -> ? + NADP+ [Sus scrofa]; D-glucuronate + NADPH -> L-gulonate + NADP+ [Rattus norvegicus, Sus scrofa, Bos taurus, Oryctolagus cuniculus]; D-glucuronolactone + NADPH -> ? + NADP+ [Rattus norvegicus, Sus scrofa]; D-lactaldehyde + NADPH + H+ <=> propane-1,2-diol + NADP+ [Sus scrofa, Bos taurus]; D-ribose + NADPH -> ? + NADP+ [Sus scrofa]; D-sorbitol + NADP+ <=> ? + NADPH [Sus scrofa]; D-xylose + NADPH -> ? + NADP+ [Rattus norvegicus, Sus scrofa, Bos taurus]; dehydro-L-ascorbate + NADPH -> ? + NADP+ [Sus scrofa]; diacetyl + NADPH -> ? + NADP+ [Sus scrofa]; erythritol + NADP+ <=> ? + NADPH [Sus scrofa]; glycerol + NADP+ <=> DL-glyceraldehyde + NADPH + H+ [Rattus norvegicus, Sus scrofa]; indolacetaldehyde + NADPH -> ? + NADP+ [Sus scrofa]; L-arabitol + NADP+ <=> ? + NADPH [Sus scrofa]; L-gulonic acid + NADPH <=> D-glucuronic acid + NADP+ [Rattus norvegicus, Sus scrofa, Bos taurus, Oryctolagus cuniculus]; L-sorbose + NADPH + H+ <=> ? + NADP+ [Sus scrofa]; L-xylose + NADPH -> ? + NADP+ [Sus scrofa]; m-nitrobenzaldehyde + NADPH <=> m-nitrobenzylalcohol + NADP+ [Sus scrofa]; methylglyoxal + NADPH <=> ? + NADP+ [Rattus norvegicus, Sus scrofa]; n-butanol + NADP+ <=> butyraldehyde + NADPH [Sus scrofa]; n-butyraldehyde + NADPH <=> n-butanol + NADP+ (relative activity 2%) [Sus scrofa]; o-nitrobenzaldehyde + NADPH <=> o-nitrobenzylalcohol + NADP+ [Sus scrofa]; p-carboxybenzaldehyde + NADPH <=> p-carboxybenzyl alcohol + NADP+ [Rattus norvegicus, Sus scrofa, Bos taurus]; p-chlorobenzaldehyde + NADPH + H+ <=> p-chlorobenzyl alcohol + NADP+ [Sus scrofa]; p-cyanobenzaldehyde + NADPH -> p-cyanobenzyl alcohol + NADP+ [Sus scrofa, Bos taurus]; p-fluorobenzaldehyde + NADPH + H+ -> p-fluorobenzyl alcohol + NADP+ [Sus scrofa]; p-nitrobenzaldehyde + NADPH <=> p-nitrobenzylalcohol + NADP+ [Rattus norvegicus, Sus scrofa, Bos taurus, Oryctolagus cuniculus]; propiophenone + NADPH -> ? + NADP+ [Sus scrofa]; pyridoxal + NADPH -> 4,5-bis(hydroxymethyl)-2-methylpyridin-3-ol + NADP+ [Sus scrofa]; pyruvaldehyde + NADPH -> ? + NADP+ [Sus scrofa]; pyruvate + NADPH -> 2-hydroxypropanoic acid + NADP+ [Sus scrofa]; Tris + NADP+ -> ? + NADPH [Sus scrofa]
Activators (+): PO43- (stimulates the enzymatic reduction of 3-pyridinecarboxaldehyde) [Sus scrofa]; SO42- (stimulates the enzymatic reduction of 3-pyridinecarboxaldehyde) [Sus scrofa]
Inhibitors (-): Amobarbital [Sus scrofa]; hydroxylamine [Sus scrofa]; iodoacetic acid [Sus scrofa]; Sodium fluoride [Sus scrofa]
KM: 0.078 mM for p-Carboxybenzaldehyde [Sus scrofa]; 0.33 mM for (+)-Camphorquinone [Sus scrofa]; 0.35 mM for p-nitrobenzaldehyde [Sus scrofa]; 0.51 mM for p-cyanobenzaldehyde [Sus scrofa]; 0.69 mM for 4-Pyridinecarboxaldehyde [Sus scrofa]; 2.6 mM for 3-Pyridinecarboxaldehyde [Sus scrofa]; 5.5 mM for 3-Pyridinemethanol [Sus scrofa]; 775 mM for glycerol [Sus scrofa]; 1360 mM for L-arabitol [Sus scrofa]
kcat: 0.07 s-1 for 3-Pyridinemethanol [Sus scrofa]; 0.612 s-1 for glycerol [Sus scrofa]; 1.77 s-1 for L-arabitol [Sus scrofa]; 5.6 s-1 for (+)-Camphorquinone [Sus scrofa]; 11.6 s-1 for D-glucuronate [Sus scrofa]; 13.7 s-1 for D-Lactaldehyde [Sus scrofa]; 14.4 s-1 for D-glyceraldehyde [Sus scrofa]; 16.6 s-1 for 4-cyanobenzaldehyde [Sus scrofa]; 19.3 s-1 for 4-Pyridinecarboxaldehyde [Sus scrofa]; 21.7 s-1 for 4-carboxybenzaldehyde [Sus scrofa]; 22 s-1 for 4-nitrobenzaldehyde [Sus scrofa]; 26.8 s-1 for 3-Pyridinecarboxaldehyde [Sus scrofa]
Specific activity: 17.1 µmol/min/mg [Sus scrofa]
Source tissue: kidney [Rattus norvegicus, Bos taurus]; kidney (cortex) [Sus scrofa, Oryctolagus cuniculus]; liver [Rattus norvegicus, Sus scrofa, Bos taurus, Oryctolagus cuniculus]
Subunits: monomer [Rattus norvegicus, Bos taurus]; monomer (1 * 38000, SDS-PAGE) [Sus scrofa]
Molecular weight: 25000 Da (gel filtration, ultracentrifugation, specific activity corresponding to molecular weight) [Sus scrofa]; 30200 Da (gel filtration, sedimentation equilibrium determination) [Sus scrofa]; 38000 Da (1 * 38000, SDS-PAGE) [Sus scrofa]
pH optimum: 7 [Bos taurus]; 7 (reduction of 3-pyridinecarboxaldehyde) [Sus scrofa]; 10 (oxidation of 3-pyridinemethanol) [Sus scrofa]
Storage: -20°C, stable for several months if stored as an ammonium sulfate precipitate [Sus scrofa]
Names used: bovine brain aldehyde reductase [Bos taurus]; rabbit kidney aldehyde-ketone reductase [Oryctolagus cuniculus]; TPNH-linked aldehyde reductase [Sus scrofa]; TPNH-specific aldehyde reductase [Sus scrofa]; triphosphopyridine nucleotide-linked aldehyde reductase [Sus scrofa]

Turner, A.J.; Tipton, K.F. The characterization of two reduced nicotinamide-adenine dinucleotide phosphate-linked aldehyde reductases from pig brain (1972), Biochem. J., 130, 765-772.
Organisms: Bos taurus, Rattus norvegicus, Sus scrofa
Protein: ox [Bos taurus]; rat [Rattus norvegicus]; pig [Sus scrofa]
Substrates and products: 4-hydroxy-3-methoxyphenethylene glycol + NADP+ <=> ? + NADPH [Sus scrofa]; hydroxyindol-3-ylacetaldehyde + NADPH <=> ? + NADP+ [Sus scrofa]; indol-3-ylacetaldehyde + NADPH <=> indol-3-ethanol + NADP+ [Sus scrofa]; 5-hydroxyindol-3-ylacetaldehyde is no substrate [Sus scrofa]; p-hydroxyphenylacetaldehyde + NADPH + H+ <=> p-hydroxyphenylethanol + NADP+ [Rattus norvegicus, Sus scrofa, Bos taurus]; p-hydroxyphenylglycolaldehyde + NADPH <=> 4-hydroxyphenylethylalcohol + NADP+ [Rattus norvegicus, Sus scrofa, Bos taurus]; p-nitrobenzaldehyde + NADPH <=> p-nitrobenzylalcohol + NADP+ [Rattus norvegicus]; p-nitrobenzaldehyde + NADPH <=> p-nitrobenzylalcohol + NADP+ (cofactor NADPH) [Sus scrofa, Bos taurus]; propane-1,2-diol + NADP+ <=> lactaldehyde + NADPH [Sus scrofa, Bos taurus]
Inhibitors (-): chlorpromazine [Bos taurus, Rattus norvegicus, Sus scrofa]
KM: 0.0007 mM for p-hydroxyphenylglycolaldehyde (low-Km reductase) [Sus scrofa]; 0.0012 mM for NADPH (low-Km reductase) [Sus scrofa]; 0.0013 mM for p-nitrobenzaldehyde (low-Km reductase) [Sus scrofa]; 0.0023 mM for p-hydroxyphenylacetaldehyde (low-Km reductase) [Sus scrofa]; 0.0038 mM for hydroxyindol-3-ylacetaldehyde (low-Km reductase) [Sus scrofa]; 0.004 mM for p-nitrobenzaldehyde (low-Km aldehyde reductase) [Sus scrofa]; 0.0059 mM for indol-3-ylacetaldehyde (low-Km reductase) [Sus scrofa]; 0.2 mM for indol-3-ylacetaldehyde (high-Km aldehyde reductase) [Sus scrofa]; 0.25 mM for NADPH (high-Km aldehyde reductase) [Sus scrofa]; 0.25 mM for p-nitrobenzaldehyde (high-Km aldehyde reductase) [Sus scrofa]; 0.29 mM for p-nitrobenzaldehyde (high-Km aldehyde reductase) [Sus scrofa]; 0.65 mM for p-hydroxyphenylglycolaldehyde (high-Km aldehyde reductase) [Sus scrofa]; 0.85 mM for p-hydroxyphenylacetaldehyde (high-Km aldehyde reductase) [Sus scrofa]
Specific activity: 0.008 µmol/min/mg (low-Km reductase) [Sus scrofa]; 0.05 µmol/min/mg [Bos taurus]; 0.34 µmol/min/mg (high-Km reductase) [Sus scrofa]
Source tissue: brain [Rattus norvegicus, Sus scrofa, Bos taurus]; liver [Rattus norvegicus, Sus scrofa, Bos taurus]
Molecular weight: 29000 Da (gel filtration, high-Km reductase) [Sus scrofa]; 30200 Da [Sus scrofa]; 36000 Da (gel filtration, low-Km reductase) [Sus scrofa]

Flynn, T.G.; Shires, J.; Walton, D.J. Properties of the nicotinamide adenine dinucleotide phosphate-dependent aldehyde reductase from pig kidney. Amino acid composition, reactivity of cysteinyl residues, and stereochemistry of D-glyceraldehyde reduction (1975), J. Biol. Chem., 250, 2933-2940.
Organisms: Oryctolagus cuniculus, Sus scrofa
Protein: rabbit [Oryctolagus cuniculus]; pig [Sus scrofa]
Natural substrates and products: D-glucuronate + NADPH <=> L-gulonate + NADP+ [Sus scrofa, Oryctolagus cuniculus]; D-glyceraldehyde + NADPH + H+ <=> glycerol + NADP+ [Sus scrofa, Oryctolagus cuniculus]; L-gulonic acid + NADP+ <=> D-glucuronic acid + NADPH [Sus scrofa, Oryctolagus cuniculus]
Substrates and products: 3-pyridinecarboxaldehyde + NADPH <=> 3-pyridinemethanol + NADP+ [Sus scrofa, Oryctolagus cuniculus]; D-arabinose + NADPH -> ? + NADP+ [Sus scrofa]; D-erythrose + NADPH -> ? + NADP+ [Sus scrofa]; D-glucuronate + NADPH -> L-gulonate + NADP+ [Sus scrofa, Oryctolagus cuniculus]; L-gulonic acid + NADPH <=> D-glucuronic acid + NADP+ [Sus scrofa, Oryctolagus cuniculus]; p-nitrobenzaldehyde + NADPH <=> p-nitrobenzylalcohol + NADP+ [Sus scrofa, Oryctolagus cuniculus]
Inhibitors (-): p-mercuribenzoate (above 1 mM) [Sus scrofa]
Specific activity: 1.7 µmol/min/mg [Sus scrofa]
Source tissue: kidney [Sus scrofa, Oryctolagus cuniculus]; liver [Sus scrofa, Oryctolagus cuniculus]
Subunits: monomer (1 * 38000, SDS-PAGE) [Sus scrofa]; monomer (1 * 36900, SDS-PAGE) [Sus scrofa]
Molecular weight: 25000 Da (gel filtration, ultracentrifugation, specific activity corresponding to molecular weight) [Sus scrofa]; 30200 Da [Sus scrofa]; 33000 Da (gel filtration) [Sus scrofa]; 36900 Da (1 * 36900, SDS-PAGE) [Sus scrofa]; 38000 Da (1 * 38000, SDS-PAGE) [Sus scrofa]
Stability: presence of p-mercuribenzoate at pH 7, no loss of activity [Sus scrofa]
Names used: D-glucuronate reductase [Sus scrofa]; TPN-L-hexonate dehydrogenase [Sus scrofa]

Wermuth, B.; Muench, J.D.B.; von Wartburg, J.P. Purification and properties of NADPH-dependent aldehyde reductase from human liver (1977), J. Biol. Chem., 252, 3821-3828.
Organisms: Equus sp., Homo sapiens, Pecten maximus, Sus scrofa
Protein: horse [Equus sp.]; human [Homo sapiens]; mollusc [Pecten maximus]; pig [Sus scrofa]
Natural substrates and products: D-glyceraldehyde + NADPH + H+ <=> glycerol + NADP+ [Homo sapiens, Sus scrofa]; L-glyceraldehyde + NADPH <=> glycerol + NADP+ [Homo sapiens, Sus scrofa]
Substrates and products: (+)-camphorquinone + NADPH -> ? + NADP+ [Homo sapiens, Sus scrofa]; 4-hydroxy-3-methoxybenzyl alcohol + NADP+ <=> 4-hydroxy-3-methoxybenzaldehyde + NADPH [Homo sapiens]; benzaldehyde + NADPH <=> benzyl alcohol + NADP+ [Homo sapiens, Sus scrofa]; camphorquinone + NADPH + H+ -> 1,7,7-trimethylbicyclo[2.2.1]heptane-2,3-diol + NADP+ [Homo sapiens]; D-lactaldehyde + NADPH + H+ <=> propane-1,2-diol + NADP+ [Homo sapiens, Sus scrofa]; DL-glyceraldehyde + NADPH + H+ <=> glycerol + NADP+ [Homo sapiens]; m-nitrobenzaldehyde + NADPH <=> m-nitrobenzylalcohol + NADP+ [Homo sapiens, Sus scrofa]; methylglyoxal + NADPH <=> ? + NADP+ [Homo sapiens, Sus scrofa]; no enzymatic activity in the presence of NADPH with acetaldehyde, pyridoxal, pyridoxal phosphate, glyceraldehyde phosphate, glucose or fructose, no activity in the reverse reaction with ethanol, cyclohexanol, phenylpropyl alcohol and glycerol phosphate [Homo sapiens]; n-butyraldehyde + NADPH <=> n-butanol + NADP+ [Homo sapiens, Sus scrofa]; p-carboxybenzaldehyde + NADPH <=> p-carboxybenzyl alcohol + NADP+ [Homo sapiens, Sus scrofa]; p-chlorobenzaldehyde + NADPH + H+ <=> p-chlorobenzyl alcohol + NADP+ [Homo sapiens, Sus scrofa]; p-nitrobenzaldehyde + NADPH <=> p-nitrobenzylalcohol + NADP+ (cofactor NADPH) [Homo sapiens, Sus scrofa]; phenylethanediol + NADP+ <=> ? [Homo sapiens]; phenylethanol + NADP+ <=> phenylacetaldehyde + NADPH + H+ [Homo sapiens]; propane-1,2-diol + NADP+ <=> lactaldehyde + NADPH [Homo sapiens, Sus scrofa]; propionaldehyde + NADPH <=> propanol + NADP+ [Homo sapiens]
Inhibitors (-): ethylphenylhydantoin [Homo sapiens]; Phenobarbital [Homo sapiens, Sus scrofa]
KM: 0.025 mM for p-Carboxybenzaldehyde [Homo sapiens]; 0.15 mM for p-nitrobenzaldehyde [Homo sapiens]; 0.94 mM for p-chlorobenzaldehyde [Homo sapiens]; 1.3 mM for methylglyoxal [Homo sapiens]; 1.3 mM for Butyraldehyde [Homo sapiens]; 1.4 mM for Camphorquinone [Homo sapiens]; 1.5 mM for DL-glyceraldehyde [Homo sapiens]; 2.4 mM for m-nitrobenzaldehyde [Homo sapiens]; 2.9 mM for propionaldehyde [Homo sapiens]; 3.4 mM for benzaldehyde [Homo sapiens]
kcat: 0.0283 s-1 for glycerol [Homo sapiens]; 0.0283 s-1 for Phenylethanol [Homo sapiens]; 0.0433 s-1 for Propane-1,2-diol [Homo sapiens]; 0.0733 s-1 for benzylalcohol [Homo sapiens]; 0.08 s-1 for phenylethanediol [Homo sapiens]; 0.148 s-1 for 4-Hydroxy-3-methoxybenzyl alcohol [Homo sapiens]; 9.5 s-1 for p-nitrobenzaldehyde [Homo sapiens]
Specific activity: 14.3 µmol/min/mg (pure aldehyde reductase) [Homo sapiens]; 15.7 µmol/min/mg [Homo sapiens]
Source tissue: brain [Homo sapiens, Sus scrofa]; heart [Homo sapiens, Sus scrofa]; kidney [Homo sapiens, Sus scrofa]; lens [Homo sapiens, Sus scrofa]; liver [Homo sapiens, Sus scrofa, Equus sp.]; muscle [Sus scrofa, Pecten maximus]; muscle (skeletal muscle) [Homo sapiens]
Subunits: monomer [Sus scrofa, Pecten maximus]; monomer (1 * 39400, SDS-PAGE) [Homo sapiens]
Molecular weight: 30000 Da [Sus scrofa]; 30000 Da (gel filtration) [Homo sapiens]; 33600 Da (sedimentation analysis) [Homo sapiens]; 36200 Da (gel filtration) [Homo sapiens]; 36300 Da (ultracentrifugation) [Homo sapiens]; 39400 Da (1 * 39400, SDS-PAGE) [Homo sapiens]; 44000 Da (gel filtration) [Homo sapiens]
pH optimum: 6.6 (reduction of p-nitrobenzaldehyde in presence of NADPH) [Homo sapiens]; 9-9.5 (oxidation of benzyl alcohol in presence of NADP+) [Homo sapiens]
Stability: presence of NADPH or NADP+ prevents loss of activity [Homo sapiens]
Storage: 4°C stable for several months but loss of activity with a concomitant enzyme precipitation occurs upon freezing and thawing [Homo sapiens]
Names used: liver alcohol dehydrogenase [Equus sp.]; Octopine dehydrogenase [Pecten maximus]

Hartz, T.K.; Houston, M.R.; Lockwood, L.B. Substrate specificity and kinetic properties of NADP+-dependent alcohol dehydrogenase of Phycomyces blakesleeanus (1978), Mycologia, 70, 586-593.
Organisms: Candida tropicalis, Cucumis melo, Mycobacterium tuberculosis, Neurospora crassa, Penicillium urticae, Phycomyces blakesleeanus, Pseudomonas aeruginosa, Rhizopus arrhizus, Solanum tuberosum, Saccharomyces cerevisiae
Protein: yeast [Saccharomyces cerevisiae]
Substrates and products: 1-pentanol + NADP+ <=> n-pentanal + NADPH [Phycomyces blakesleeanus]; 2-propen-1-ol + NADP+ <=> acrylaldehyde + NADPH [Phycomyces blakesleeanus]; ethanol + NADP+ <=> acetaldehyde + NADPH + H+ [Saccharomyces cerevisiae, Phycomyces blakesleeanus]; formaldehyde + NADPH -> methanol + NADP+ (methanal) [Phycomyces blakesleeanus]; n-butanol + NADP+ <=> butyraldehyde + NADPH [Phycomyces blakesleeanus]; n-heptanol + NADP+ <=> n-heptanal + NADPH [Saccharomyces cerevisiae, Phycomyces blakesleeanus]; n-hexanol + NADP+ <=> n-hexanal + NADPH [Saccharomyces cerevisiae, Phycomyces blakesleeanus]; n-propanol + NADP+ <=> propionaldehyde + NADPH [Phycomyces blakesleeanus]
Inhibitors (-): p-mercuribenzoate [Candida tropicalis, Cucumis melo, Mycobacterium tuberculosis, Neurospora crassa, Penicillium urticae, Phycomyces blakesleeanus, Pseudomonas aeruginosa, Rhizopus arrhizus, Solanum tuberosum]; pyrazole [Phycomyces blakesleeanus]
KM: 0.00246 mM for 1-Heptanol [Phycomyces blakesleeanus]; 0.00251 mM for 1-Hexanol [Phycomyces blakesleeanus]; 0.00273 mM for 1-Pentanol [Phycomyces blakesleeanus]; 0.0033 mM for n-butanol [Phycomyces blakesleeanus]; 0.00522 mM for 1-propanol [Phycomyces blakesleeanus]; 0.013 mM for ethanol (NADP+) [Phycomyces blakesleeanus]; 0.0198 mM for ethanol [Phycomyces blakesleeanus]
Source tissue: tuber [Solanum tuberosum]
Storage: 0°C stable in the frozen state for 3-4 months without any appreciable loss in activity [Phycomyces blakesleeanus]
Purification: partially [Phycomyces blakesleeanus]

Davidson, W.S.; Weihrauch, L.; Flynn, T.G. Purification and compositional relatedness of aldehyde reductase from several species (1978), Biochem. Soc. Trans., 576, 940-943.
Organisms: Drosophila melanogaster, Gallus sp., Homo sapiens, Pecten maximus, Rattus norvegicus, Saccharomyces cerevisiae, Sus scrofa
Protein: fruit fly [Drosophila melanogaster]; chicken [Gallus sp.]; human [Homo sapiens]; mollusc [Pecten maximus]; rat [Rattus norvegicus]; yeast [Saccharomyces cerevisiae]; pig [Sus scrofa]
Specific activity: 1.07 µmol/min/mg [Sus scrofa]; 1.09 µmol/min/mg [Saccharomyces cerevisiae]; 1.5 µmol/min/mg [Gallus sp.]; 2.47 µmol/min/mg [Drosophila melanogaster, Homo sapiens]; 6.53 µmol/min/mg [Rattus norvegicus]
Source tissue: kidney [Homo sapiens, Rattus norvegicus, Sus scrofa]; liver [Homo sapiens, Rattus norvegicus, Sus scrofa]
Subunits: monomer [Homo sapiens, Pecten maximus]; monomer (1 * 34000, SDS-PAGE) [Rattus norvegicus]; monomer (1 * 33000, SDS-PAGE) [Saccharomyces cerevisiae]; monomer (1 * 32600, SDS-PAGE) [Gallus sp.]; monomer (1 * 38500, SDS-PAGE) [Drosophila melanogaster]; monomer (1 * 36900, SDS-PAGE) [Sus scrofa]
Molecular weight: 30000 Da [Sus scrofa]; 30000 Da (gel filtration) [Homo sapiens, Saccharomyces cerevisiae, Gallus sp.]; 32600 Da (1 * 32600, SDS-PAGE) [Gallus sp.]; 33000 Da (gel filtration) [Rattus norvegicus, Sus scrofa]; 33000 Da (1 * 33000, SDS-PAGE) [Saccharomyces cerevisiae]; 34000 Da [Sus scrofa]; 34000 Da (gel filtration) [Drosophila melanogaster]; 34000 Da (1 * 34000, SDS-PAGE) [Rattus norvegicus]; 36900 Da (1 * 36900, SDS-PAGE) [Sus scrofa]; 38500 Da (1 * 38500, SDS-PAGE) [Drosophila melanogaster]
Names used: Octopine dehydrogenase [Pecten maximus]

Davidson, W.S.; Flynn, T.G. Kinetics and mechanism of action of aldehyde reductase from pig kidney (1978), Biochem. Soc. Trans., 576, 943-945.
Organisms: Pecten maximus, Sus scrofa
Protein: mollusc [Pecten maximus]; pig [Sus scrofa]
Natural substrates and products: D-glyceraldehyde + NADPH + H+ <=> glycerol + NADP+ [Sus scrofa]
Inhibitors (-): glycerol (non-competitive inhibitor with D-glyceraldehyde as substrate) [Sus scrofa]
Source tissue: kidney [Sus scrofa]
Subunits: monomer [Sus scrofa, Pecten maximus]
Names used: Octopine dehydrogenase [Pecten maximus]

Branlant, G.M; Biellmann, J.F. Purification and some properties of aldehyde reductases from pig liver (1980), Eur. J. Biochem., 105, 611-621.
Organisms: Equus sp., Mus musculus, Ovis aries, Rattus norvegicus, Sus scrofa
Protein: horse [Equus sp.]; mouse [Mus musculus]; sheep; Suffolk-Hampshire [Ovis aries]; rat [Rattus norvegicus]; pig [Sus scrofa]
Natural substrates and products: D-glucuronate + NADPH <=> L-gulonate + NADP+ [Mus musculus, Rattus norvegicus, Sus scrofa, Ovis aries]; D-glyceraldehyde + NADPH + H+ <=> glycerol + NADP+ [Mus musculus, Rattus norvegicus, Sus scrofa, Ovis aries]; L-gulonic acid + NADP+ <=> D-glucuronic acid + NADPH [Rattus norvegicus, Sus scrofa]; succinic semialdehyde + NADPH + H+ <=> 4-hydroxybutyrate + NADP+ [Rattus norvegicus, Sus scrofa]
Substrates and products: 2-chloroheptanal + NADPH <=> 2-chloroheptanol + NADP+ [Sus scrofa]; 3-pyridinecarboxaldehyde + NADPH <=> 3-pyridinemethanol + NADP+ [Rattus norvegicus, Sus scrofa, Ovis aries]; 4-carboxyacetophenone + NADPH <=> ? + NADP+ [Sus scrofa]; 4-carboxyphenylglyoxal + NADPH <=> ? + NADP+ [Sus scrofa]; benzyl alcohol + NADP+ <=> benzaldehyde + NADPH [Sus scrofa]; butane 2,3-dione + NADPH <=> ? + NADP+ [Sus scrofa]; D-glucuronate + NADPH -> L-gulonate + NADP+ [Mus musculus, Rattus norvegicus, Sus scrofa, Ovis aries]; daunorubicin + NADPH -> ? + NADP+ [Rattus norvegicus, Sus scrofa]; indol-3-ylacetaldehyde + NADPH -> indol-3-ethanol + NADP+ [Sus scrofa]; indolacetaldehyde + NADPH -> ? + NADP+ [Sus scrofa]; L-gulonic acid + NADPH <=> D-glucuronic acid + NADP+ [Rattus norvegicus, Sus scrofa]; n-butyraldehyde + NADPH -> n-butanol + NADP+ [Sus scrofa]; n-heptanal + NADPH <=> heptanol + NADP+ [Sus scrofa]; p-carboxybenzaldehyde + NADPH <=> p-carboxybenzyl alcohol + NADP+ [Rattus norvegicus, Sus scrofa]; p-nitroacetophenone + NADPH <=> ? + NADP+ [Sus scrofa]; p-nitrobenzaldehyde + NADPH <=> p-nitrobenzylalcohol + NADP+ [Rattus norvegicus, Sus scrofa, Ovis aries]; phenylglyoxal + NADPH <=> ? + NADP+ [Sus scrofa]
Inhibitors (-): 1,10-phenanthroline [Sus scrofa]; 2-mercaptoethanol [Sus scrofa]; NADPH (competitive inhibitor for reductase I) [Sus scrofa]; Phenobarbital [Rattus norvegicus, Sus scrofa]; pyrazole [Equus sp., Sus scrofa]
KM: 0.0056 mM for NADPH [Sus scrofa]; 0.008 mM for NADPH [Sus scrofa]; 0.05 mM for p-Carboxybenzaldehyde [Sus scrofa]; 0.08 mM for daunorubicin (reductase I) [Sus scrofa]; 0.1 mM for 4-Carboxyphenylglyoxal [Sus scrofa]; 0.1 mM for Succinic semialdehyde (reductase I) [Sus scrofa]; 0.27 mM for p-nitrobenzaldehyde [Sus scrofa]; 0.6 mM for indolacetaldehyde [Sus scrofa]; 1.2 mM for Phenylglyoxal [Sus scrofa]; 1.5 mM for D-glucuronate [Sus scrofa]; 1.5 mM for 3-Pyridinecarboxaldehyde [Sus scrofa]; 1.6 mM for 4-Carboxyacetophenone [Sus scrofa]; 2 mM for 2-chloroheptanal [Sus scrofa]; 4.5 mM for D-glyceraldehyde [Sus scrofa]; 10 mM for Heptanal [Sus scrofa]; 10 mM for p-nitroacetophenone [Sus scrofa]; 14 mM for butane 2,3-dione [Sus scrofa]; 150 mM for n-Butyraldehyde [Sus scrofa]
Specific activity: 35 µmol/min/mg [Sus scrofa]
Source tissue: brain [Mus musculus, Rattus norvegicus, Sus scrofa, Ovis aries]; kidney [Mus musculus, Rattus norvegicus, Sus scrofa, Ovis aries]; liver [Mus musculus, Rattus norvegicus, Sus scrofa, Ovis aries, Equus sp.]
Subunits: monomer [Rattus norvegicus]; monomer (1 * 35000) [Sus scrofa]
Molecular weight: 34000 Da (liver enzyme, aldehyde reductase I, gel filtration) [Sus scrofa]; 35000 Da (liver enzyme, reductase II, gel filtration) [Sus scrofa]
pH optimum: 5.9 (aldehyde reductase I) [Sus scrofa]; 6.2 (aldehyde reductase II) [Sus scrofa]
Storage: -20°C, stable for several months if stored as an ammonium sulfate precipitate [Sus scrofa]; 20°C reductase I stable for more than 1 month [Sus scrofa]; 4°C reductase I and II are stable for several months [Sus scrofa]
Purification: aldehyde reductase I [Ovis aries]; aldehyde reductase I and II from brain, no recuctase II activity could be detected in pig kidney [Sus scrofa]; reductase I [Equus sp.]
Application: medicine [Rattus norvegicus]; medicine (daunorubicin, a cancer chemotherapeutic agent can be reduced by aldehyde reductase) [Sus scrofa]
Names used: liver alcohol dehydrogenase [Equus sp.]